NOTCH Signaling and Myogenesis
Organism: Homo sapiens
SIGNOR pathway: SIGNOR-NOTCH_Myogenesis

Signaling induced by interaction between the receptor Notch and its ligand Delta plays an important role in cell fate determination in vertebrates. Notch signaling has emerged as a key player in skeletal muscle development and regeneration, where it inhibits muscle differentiation.

Causal relations, from stimulus to outcome:
- NOTCH1 (Neurogenic locus notch homolog protein 1) is a component of RBPJ/NOTCH (complex) [nuclear factor].
  Evidence (PMID 7566092; Homo sapiens): Here we show that activated forms of mNotch associate with the human analogue of Su(H), KBF2/RBP-Jk and act as transcriptional activators through the KBF2-binding sites of the HES-1 promoter.
- DLL1 (Delta-like protein 1) [extracellular] up-regulates the activity of NOTCH1 by binding.
  Evidence (PMID 16140393; Homo sapiens, B-lymphocyte): Notch signaling is a highly conserved pathway involved in cell fate choice during development with Delta and Jagged constituting the two evolutionary conserved families of Notch ligands. These ligands are transmembrane proteins with conserved biochemical structure that share their receptors and signal through a common mechanism. Upon ligand binding Notch receptors are proteoliticaly cleaved, the intracellular domain of Notch (NICD) is released and translocated to the nucleus, where it activates target genes. In mammals, four receptors and five ligands have been described. Delta-1, Delta-3 and Delta-4 are homologues to Drosophila Delta and Jagged-1 and Jagged-2 to Drosophila Serrate.
- DLK1 (Protein delta homolog 1) [receptor] down-regulates the activity of NOTCH1 by binding.
  Evidence (PMID 21419176; Mus musculus, MEF cell): Moreover, the interaction of DLK1 with NOTCH1 caused an inhibition of basal NOTCH signaling in preadipocytes and mesenchymal multipotent cells. In this work, we demonstrate, for the first time, that DLK2 interacts with itself, with DLK1, and with the same NOTCH1 receptor region as DLK1 does. We demonstrate also that the interaction of DLK2 with NOTCH1 similarly results in an inhibition of NOTCH signaling in preadipocytes and Mouse Embryo fibloblasts.
- gamma-secretase (complex: PSEN1, NCSTN, APH1A, PSENEN) [receptor] up-regulates the activity of NOTCH1 by cleavage.
  Evidence (PMID 25610395; Homo sapiens): The membrane-bound Notch segment that results from this cleavage, known as Notch Intracellular Truncation domain (NEXT), is a γ-secretase substrate. γ-Secretase performs the subsequent cleavage at S3, releasing Notch intracellular domain (NICD) from the membrane and allowing for signal transduction through binding with the CBL-1, Su(H), Lag-1 family of DNA binding proteins.
- NUMB (Protein numb homolog) destabilizes NOTCH1 by ubiquitination.
  Evidence (PMID 12682059; Homo sapiens, HEK-293 cell): Mammalian numb proteins promote notch1 receptor ubiquitination and degradation of the notch1 intracellular domain
- NOTCH1 increases the expression of NOTCH1 by transcriptional regulation (indirect).
  Evidence (PMID 16990763; Homo sapiens, T-lymphocyte): Other notch target genes identi?ed In the thymoma cell line were dtx1 (gene for deltex1), i?-202, i?-204, i?-D3, adam19 (meltrinb).24 a number of other genes have been reported as being notch targets, including notch1 itself,28 nrarp in xenopus embryos,29 bcl2 in thymoma cells,30 ccnd1 (gene for cyclin d1) in a kidney cell line,31 dkn1a (gene for cyclindependent kinase inhibitor 1a (p21, cip1)) in keratinocytes32 and tcf3 (gene for e2a).
- NOTCH1 increases the expression of HES1 [nuclear factor] by transcriptional regulation (indirect).
  Evidence (PMID 19165418; Homo sapiens): Several lines of evidence have suggested that these genes are indeed direct notch target genes: a) the promoters of hes1, hes5 and hes7 as well as hey1, hey2 and heyl subfamily of hes, related with yrpw motif) can be activated by a constitutive active form of notch1.
- NOTCH1 increases the expression of PAX7 [nuclear factor] (indirect).
  Evidence (PMID 22493066; Homo sapiens, skeletal muscle, satellite cell): Constitutive Notch Activation Upregulates Pax7 and Promotes the Self-Renewal of Skeletal Muscle Satellite Cells
- PAX7 (Paired box protein Pax-7) [nuclear factor] up-regulates Quiescence (phenotype) (indirect).
  Evidence (PMID 15501225; skeletal muscle): Our work presented here provides a possible mechanism involving Pax-7 that allow satellite cells to exit the cell cycle, down-regulate MyoD, and prevent myogenin induction, phenotypes characteristic of the quiescent satellite cell.
  Evidence (PMID 15843801; Homo sapiens): We have identified a new cell population that expresses the transcription factors pax3 and pax7 (paired box proteins 3 and 7) but no skeletal-muscle-specific markers.
- PAX7 [nuclear factor] destabilizes MYOD1 [nuclear factor] (indirect).
  Evidence (PMID 17548510; Mus musculus): Previously, we showed that Pax7 overexpression in adult primary myoblasts down-regulates MyoD and prevents myogenin induction, inhibiting myogenesis. We show that Pax7 prevents muscle differentiation independently of its transcriptional activity, affecting MyoD function. [...] Pax7 expression affects MyoD protein stability
- PAX7 [nuclear factor] down-regulates Skeletal_muscle_differentiation (phenotype) (indirect).
  Evidence (PMID 22493066; Homo sapiens, skeletal muscle, satellite cell): Constitutive Notch Activation Upregulates Pax7 and Promotes the Self-Renewal of Skeletal Muscle Satellite Cells
- PAX7 [nuclear factor] increases the expression of MYOD1 [nuclear factor] by transcriptional regulation (indirect).
  Evidence (PMID 18854138; Homo sapiens): Our cell-based assays and in vitro studies reveal a tight codependent partnership between foxo3 and pax3/7 to coordinately recruit rna polymerase ii and form a preinitiation complex (pic) to activate myod transcription in myoblasts.
- HES1 (Transcription factor HES-1) [nuclear factor] down-regulates the activity of RBPJ/NOTCH (complex) [nuclear factor] by binding.
  Evidence (PMID 16682003; Mus musculus, heart): Here we show that hrt2 and hes1 interact with rbp-jkappa to negatively regulate notch-dependent activation of hrt and hes expression.
- HES1 [nuclear factor] down-regulates the activity of MYOD1 [nuclear factor] by transcriptional regulation.
  Evidence (PMID 10066785; Mus musculus, C2C12 cell): Notch signaling up-regulated HES1 mRNA expression within 1 h and subsequently reduced expression of MyoD mRNA
- HES1 [nuclear factor] represses the expression of DTX1 by transcriptional regulation (indirect).
  Evidence (PMID 20208568; Homo sapiens, osteosarcoma cell): The notch target gene hes1 causes transcriptional inhibition of deltex1 by directly binding to the promoter of deltex1.
- HES1 [nuclear factor] represses the expression of MYOD1 [nuclear factor] by transcriptional regulation (indirect).
  Evidence (PMID 10066785; Mus musculus, C2C12 cell, muscle): Notch signaling up-regulated hes1 mrna expression within 1 h and subsequently reduced expression of myod mrna.
- RBPJ/NOTCH (complex: NOTCH1, RBPJ, NOTCH) [nuclear factor] increases the expression of PAX7 [nuclear factor] by transcriptional regulation.
  Evidence (PMID 22493066; skeletal muscle): Both binding sites were enriched by more than 5-fold in the ChIP assay with RBP-Jk antibody, suggesting that RBP-Jk occupies these sequences in the Pax7 promoter region.
  Evidence (PMID 22493066; Homo sapiens, skeletal muscle, satellite cell): Constitutive Notch Activation Upregulates Pax7 and Promotes the Self-Renewal of Skeletal Muscle Satellite Cells NICD regulates Pax7 through interaction with RBP-J_, which binds to two consensus sites upstream of the Pax7 gene.
- RBPJ/NOTCH (complex) [nuclear factor] increases the expression of HEY1 [nuclear factor] by transcriptional regulation.
  Evidence (PMID 21193018; Homo sapiens, breast cancer cell): Activated NICD-RBP-Jk complex displaces co-repressors and recruits coactivator (co-A) mediating the transcription of target genes such as Hes-1 (hairy enhancer of split), cyclin D, Hey-1 (hairy/enhancer-of-split related with YRPW motif) and others [1213].
- RBPJ/NOTCH (complex) [nuclear factor] represses the expression of MYOD1 [nuclear factor] by transcriptional regulation.
  Evidence (PMID 10066785; Homo sapiens, C2C12 cell): Delta-induced Notch signaling mediated by RBP-J inhibits MyoD expression and myogenesis
- RBPJ/NOTCH (complex) [nuclear factor] increases the expression of NRARP by transcriptional regulation.
  Evidence (PMID 11783997; Homo sapiens, myoblast, T-lymphocyte): These observations demonstrate that the nrarp gene is an evolutionarily conserved transcriptional target of the notch signaling pathway.
- RBPJ/NOTCH (complex) [nuclear factor] up-regulates the quantity of DUSP1 by transcriptional regulation (indirect).
  Evidence (PMID 17158101; Mus musculus, skeletal muscle): Our results show that Notch specifically induces expression of MKP-1, a member of the dual-specificity MAPK phosphatase, which directly inactivates p38 to negatively regulate C2C12 myogenesis
- RBPJ/NOTCH (complex) [nuclear factor] up-regulates Quiescence (phenotype) (indirect).
  Evidence (PMID 22045613; Mus musculus, satellite cell): Notch signaling is active in quiescent SCs. SC-specific deletion of recombining binding protein-J (RBP-J), a nuclear factor required for Notch signaling, resulted in the depletion of the SC pool and muscles that lacked any ability to regenerate in response to injury.
- DUSP1 (Dual specificity protein phosphatase 1) down-regulates the activity of MAPK14 by dephosphorylation.
  Evidence (PMID 17158101; Mus musculus): Our results show that Notch specifically induces expression of MKP-1, a member of the dual-specificity MAPK phosphatase, which directly inactivates p38 to negatively regulate C2C12 myogenesis.
  Evidence (PMID 12356755; Homo sapiens, HeLa cell): Here we show that glucocorticoids synergistically enhance nthi-induced tlr2 expression via specific up-regulation of the mapk phosphatase-1 (mkp-1) that, in turn, leads to dephosphorylation and inactivation of p38 mapk, the negative regulator for tlr2 expression.
  Evidence (PMID 20626350; Homo sapiens): The activity of MAPKs can be also regulated by a family of DUSPs (dual-specificity phosphatases)/MKPs (MAPK phosphatases), which dephosphorylate both phosphotyrosine and phosphothreonine residues MKPs 1, 4, 5 and 7 can dephosphorylate p38_ and p38_ in addition to JNK MAPKs. Importantly, some MKPs are transcriptionally up-regulated by stimuli that activate MAPK signalling, and are thought to play an important role limiting the extent of MAPK activation
- NRARP (Notch-regulated ankyrin repeat-containing protein) down-regulates RBPJ/NOTCH (complex) [nuclear factor] by binding.
  Evidence (PMID 11485984; Xenopus laevis): Overexpression of nrarp in embryos blocks notch signaling and inhibits the activation of notch target genes by icd. We show that nrarp forms a ternary complex with the icd of xnotch1 and the csl protein xsu(h) and that in embryos nrarp promotes the loss of icd.
- DTX1 (E3 ubiquitin-protein ligase DTX1) up-regulates the activity of NOTCH1 by ubiquitination.
  Evidence (PMID 11226752; Mus musculus, C2C12 cell): Murine homologs of deltex define a novel gene family involved in vertebrate Notch signaling and neurogenesis
  Evidence (PMID 22162134; Drosophila melanogaster): The expression of dx, which physically interacts with notch, favors a mono-ubiquitinated state of the receptor, which leads to a ligand-independent intracellular activation of notch
  Evidence (PMID 11153911; Homo sapiens): The human Deltex (DTX1) gene encodes a cytoplasmic protein that functions as a positive regulator of the Notch signaling pathway.
- MYOD1 (Myoblast determination protein 1) [nuclear factor] up-regulates Skeletal_muscle_differentiation (phenotype) (indirect).
  Evidence (PMID 8288123; Homo sapiens): The myogenic regulators myod, myogenin, myf5, and mrf4 share -80% amino acid identity within a basic helix-loop-helix (bHLH) motif that mediates dimerization and dna binding. [...] myogenic bHLH proteins form heterodimers with ubiquitous bHLH proteins, known as e proteins, and activate the transcription of muscle-specific genes by binding to the e-box consensus sequence (canntg) in muscle gene promoters and enhancers.
- MYOD1 [nuclear factor] increases the expression of MYOG [nuclear factor] by transcriptional regulation.
  Evidence (PMID 18676376; Homo sapiens): provide a novel transcriptional paradigm for the first steps of myogenesis, where a calcineurin/NFATc3 pathway regulates myogenin induction in cooperation with MyoD during myogenesis.
  Evidence (PMID 15870273; skeletal muscle): We suggest that the interaction between MyoD and Pbx is necessary to initially target MyoD to the myogenin promoter
  Evidence (PMID 12694204; skeletal muscle): We conclude that MyoD is the major MRF that binds to the E-box from the myogenin promoter during differentiation.
  Evidence (PMID 15870273; Homo sapiens, muscle): We observed that the homeodomain factor pbx1, which cooperates with myod to stimulate myogenin expression, is constitutively bound to the myogenin promoter in a swi/snf-independent manner, suggesting a two-step mechanism in which myod initially interacts indirectly with the myogenin promoter and attracts chromatin-remodeling enzymes, which then facilitate direct binding by myod and other regulatory proteins.
- HEY1 (Hairy/enhancer-of-split related with YRPW motif protein 1) [nuclear factor] represses the expression of MEF2C [nuclear factor] by transcriptional regulation (indirect).
  Evidence (PMID 19917614; Mus musculus): Our results indicate instead that hey1 is recruited to the promoter regions of myogenin and mef2c, two genes whose induction is critical for myogenesis.
- HEY1 [nuclear factor] represses the expression of MYOG [nuclear factor] by transcriptional regulation (indirect).
  Evidence (PMID 19917614; Mus musculus, C2C12 cell, myoblast, muscle, skeletal muscle): Our results indicate instead that hey1 is recruited to the promoter regions of myogenin and mef2c, two genes whose induction is critical for myogenesis.
- MAPK14 (Mitogen-activated protein kinase 14) up-regulates the activity of MYOD1 [nuclear factor] (indirect).
  Evidence (PMID 15466486; Homo sapiens, muscle, skeletal muscle): Here, we show that p38 activity facilitates myod and mef2 binding at a subset of late-activated promoters, and the binding of mef2d recruits pol ii.
- MAPK14 up-regulates the activity of DUSP1 by binding.
  Evidence (PMID 11062068; Homo sapiens, HEK-293 cell): Here we have shown that mkp-1 associates directly with p38 map kinase both in vivo and in vitro, and that this interaction enhances the catalytic activity of mkp-1. The point mutation asp-316-->asn in the c-terminus of p38, analogous to the erk2 (extracellular-signal-regulated kinase 2) sevenmaker mutation, dramatically decreases its binding to mkp-1 and substantially compromises its stimulatory effect on the catalytic activity of this phosphatase.
- MAPK14 up-regulates the activity of MEF2C [nuclear factor] by phosphorylation at Thr293 (QSAQSLAtPVVSVAT), Thr300 (TPVVSVAtPTLPGQG), Ser387 (LSLPSTQsLNIKSEP).
  Evidence (PMID 9858528; Homo sapiens; The effect has been demonstrated using Q06413-3): Our studies showed that p38 specifically phosphorylates serine 387 and threonines 293 and 300 within the mef2c transactivation domain
  Evidence (PMID 9069290; Homo sapiens; The effect has been demonstrated using Q06413-3): We found that in monocytic cells, lps increases the transactivation activity of mef2c through p38-catalysed phosphorylation.
  Evidence (PMID 21902831; Homo sapiens): As a permissive environment is created at these loci, p38 further stimulates gene expression through the phosphorylation of additional myogenic transcription factors, including mef2c and e47.
- MAPK14 up-regulates the activity of ADAM17 [receptor] by phosphorylation at Thr735 (KPFPAPQtPGRLQPA).
  Evidence (PMID 20188673; Cricetulus griseus, CHO cell): We show that p38 MAP kinase, which is activated in response to inflammatory or stress signals, directly activates TACE, a membrane-associated metalloprotease that is also known as ADAM17 and effects shedding in response to growth factors and Erk MAP kinase activation. p38alpha MAP kinase interacts with the cytoplasmic domain of TACE and phosphorylates it on Thr(735), which is required for TACE-mediated ectodomain shedding
- MYOG (Myogenin) [nuclear factor] destabilizes PAX7 [nuclear factor] (indirect).
  Evidence (PMID 17548510; Mus musculus, C3H10T1/2 cell): Indeed, we observed a reduction in Pax7 protein levels upon ectopic myogenin expression in MM14 myoblasts, even under proliferation conditions
- MYOG [nuclear factor] up-regulates the activity of Skeletal_muscle_differentiation (phenotype) (indirect).
  Evidence (PMID 7532173; skeletal muscle): These results suggest that at least initially, the muscle-forming regions contained cells with myogenic potential, and that this potential is lost in the myogenin mutants as development proceeds.
- MYOG [nuclear factor] up-regulates Skeletal_muscle_differentiation (phenotype) (indirect).
  Evidence (PMID 8288123; Homo sapiens, muscle): The myogenic regulators myod, myogenin, myf5, and mrf4 share -80% amino acid identity within a basic helix-loop--helix (bhlh) motif that mediates dimerization and dna binding. / myogenic bhlh proteins form heterodimers with ubiquitous bhlh proteins, known as e proteins, and activate the transcription of muscle-specific genes by binding to the e-box consensus sequence (canntg) in muscle gene promoters and enancers.
  Evidence (PMID 28163303; Homo sapiens, skeletal muscle): During early stages of myogenesis, CIITA binds directly to myogenin (MYOG) and inactivates it, preventing MYOG-mediated induction of myogenic genes that are required for muscle differentiation and function
- MYOG [nuclear factor] up-regulates MYOG [nuclear factor] by transcriptional regulation; target in SWI/SNF complex.
  Evidence (PMID 17194702; Homo sapiens): Upon the expression of myogenin, myogenin, mef2d, and brg1 localize to the myogenin promoter to maintain myogenin expression./ Swi/snf chromatin-remodeling activity is required for myogenin expression in differentiated skeletal muscle
- MEF2C (Myocyte-specific enhancer factor 2C) [nuclear factor] up-regulates Skeletal_muscle_differentiation (phenotype) (indirect).
  Evidence (PMID 10082551; Homo sapiens, muscle, skeletal muscle): During embryogenesis, the MEF2 genes are expressed throughout developing skeletal and cardiac muscle lineages, as well as in the nervous system (19, 42, 65, 68).MEF2C is the first member of the family to be expressed in developing muscle cell lineages, with transcripts appearing in precardiac cells by about embryonic day 7.75 and in skeletal muscle precursor cells within the myotome of the developing somites by embryonic day 8.5. Soon thereafter, the other MEF2 genes are expressed in overlapping patterns (19). After birth, the expression of MEF2A, -B, and -Dbecomes ubiquitous, whereas the expression of MEF2C becomes restricted to skeletal muscle, brain, and spleen
- MEF2C [nuclear factor] up-regulates the activity of MYOD1 [nuclear factor] by binding.
  Evidence (PMID 9418854; Homo sapiens): Myod-e protein heterodimers interact with mef2 proteins to synergistically activate myogenesis.
- ADAM17 (Disintegrin and metalloproteinase domain-containing protein 17) [receptor] up-regulates the activity of NOTCH1 by cleavage.
  Evidence (PMID 10882063; Homo sapiens): ... here we show that an additional processing event occurs in the extracellular part of the receptor, preceding cleavage by the gamma-secretase-like activity. Purification of the activity accounting for this cleavage in vitro shows that it is due to tace (tnfalpha-converting enzyme), a member of the adam (a disintegrin and metalloprotease domain) family of metalloproteases.

Genes: ADAM17, APH1A, DLK1, DLL1, DTX1, DUSP1, HES1, HEY1, MAPK14, MEF2C, MYOD1, MYOG, NCSTN, NOTCH1, NOTCH2, NOTCH3, NOTCH4, NRARP, NUMB, PAX7, PSEN1, PSENEN, RBPJ